salmonella plasmid virulence protein D
KEGG ortholog K19557
Symbol: spvD

[Pathways]
* Salmonella infection (map05132)

[Networks]
* Salmonella (nt06181)
* TNF signaling (nt06516)
* Salmonella SpvD to TNF-NFKB signaling pathway (N01118)

[References]
* Krause M et al. Molecular analysis of the virulence locus of the Salmonella dublin plasmid pSDL2. Mol Microbiol 5:307-16 (1991) PMID:2041471
* El-Gedaily A et al. Expression profile and subcellular location of the plasmid-encoded virulence (Spv) proteins in wild-type Salmonella dublin. Infect Immun 65:3406-11 (1997) PMID:9234805
